FOXJ3 (forkhead box J3)
Signalling relations curated in SPIKE. Organism: Homo sapiens.

- Upstream: MIR122 inhibits (-) FOXJ3. Luciferase activity assay [Tsai 2009, PMID 19296470]
- Interacts with: MED23 (Y2H) [PMID 17145710]